Chlorphenoxamine H1-Antihistamine Action (SMP0058903, PW059836)

Organism: Homo sapiens
Category: Metabolite Pathway / Drug Action

Description:
Chlorphenoxamine (Phenoxene) is a first-generation ethanolamine H1-antihistamine. H1-antihistamines interfere with the agonist action of histamine at the H1 receptor and are administered to attenuate inflammatory process in order to treat conditions such as allergic rhinitis, allergic conjunctivitis, and urticaria. Reducing the activity of the NF-κB immune response transcription factor through the phospholipase C and the phosphatidylinositol (PIP2) signalling pathways also decreases antigen presentation and the expression of pro-inflammatory cytokines, cell adhesion molecules, and chemotactic factors. Furthermore, lowering calcium ion concentration leads to increased mast cell stability which reduces further histamine release. First-generation antihistamines readily cross the blood-brain barrier and cause sedation and other adverse central nervous system (CNS) effects (e.g. nervousness and insomnia). Second-generation antihistamines are more selective for H1-receptors of the peripheral nervous system (PNS) and do not cross the blood-brain barrier. Consequently, these newer drugs elicit fewer adverse drug reactions.

Proteins:
Gβ (GNB1, P62873); Protein kinase C beta type (PRKCB, P05771); Inositol 1,4,5-trisphosphate receptor type 1 (ITPR1, Q14643); Guanine nucleotide-binding protein G(q) subunit alpha (GNAQ, P50148); 1-phosphatidylinositol 4,5-bisphosphate phosphodiesterase beta-1 (PLCB1, Q9NQ66); Gγ (GNG2, P59768); Nuclear factor NF-kappa-B p105 subunit (NFKB1, P19838); Histamine H1 receptor (HRH1, P35367)

Metabolites:
1,2-diacyl-sn-glycerol; Calcium; Chlorphenoxamine; Guanosine diphosphate; Guanosine triphosphate; Histamine; Inositol 1,4,5-trisphosphate; Water; phosphatidylinositol 4,5-bisphosphate

Reactions:
1. Transport: Calcium [Endoplasmic Reticulum] => Calcium [Cytoplasm]; transporter: Inositol 1,4,5-trisphosphate receptor type 1 (ITPR1)
2. Histamine H1 receptor (Homo sapiens)_Gαq (Homo sapiens)_Guanosine diphosphate_Gβγ (Homo sapiens) (HRH1, GNAQ, GNB1, GNG2) => Histamine_Histamine H1 receptor (Homo sapiens) (HRH1) + Guanosine triphosphate_Gαq (Homo sapiens) (GNAQ) + Gβγ (GNB1, GNG2); in Cell Membrane
3. Water + phosphatidylinositol 4,5-bisphosphate => 1,2-diacyl-sn-glycerol + Inositol 1,4,5-trisphosphate; enzyme: 1-phosphatidylinositol 4,5-bisphosphate phosphodiesterase beta-1 (PLCB1); in Cell Membrane

Regulation:
[Guanosine triphosphate:Gαq] activates (+) Phospholipase C, beta 1
Histamine activates (+) [Histamine H1 receptor:Gαq:Guanosine diphosphate:Gβγ]
1,2-Diacyl-sn-glycerol activates (+) protein kinase C beta
Inositol 1,4,5-trisphosphate activates (+) Inositol 1,4,5-trisphosphate receptor type 1 (ITPR1)
protein kinase C beta activates (+) Nuclear factor NF-kappa-B p105 subunit (NFKB1)
Calcium activates (+) protein kinase C beta
Chlorphenoxamine inhibits (-) [Histamine:Histamine H1 receptor]

Linked pathways:
Mast Cells Release Histamine via Histamine

References:
PMID 22035879, PMID 7913608, PMID 2174351, PMID 13967113, PMID 11118617, PMID 10760467, PMID 9628581, PMID 27108799, PMID 3095147, PMID 16710414, PMID 10833460, PMID 17974005